Organism: Homo sapiens
Source: miRTarBase
Content: experimentally tested microRNA to target interactions; genes are those of the organism named

Weak evidence from HITS-CLIP, PMID 19536157 (2):
- NR2F6 (nuclear receptor subfamily 2 group F member 6)
- ZFP30 (ZFP30 zinc finger protein)

Weak evidence from HITS-CLIP, PMID 21572407 (12):
ACTR5 COL13A1 CYB5B FANCC MAFF MED29 NCBP2 PNPT1 RFK RRP36 ST3GAL1 XPO5

Weak evidence from HITS-CLIP, PMID 23313552 (7):
TRPM7, ORMDL2, VMA12, RUNDC1, KCNA7, C3orf62, KIAA1143

Weak evidence from HITS-CLIP, PMID 23824327 (95):
ACP6, ARHGEF5, ATP6AP1L, BAMBI, C1orf50, CCS, CD226, CD300E, CDK4, CENPM, CNKSR3, COX19, CREG2, CYB5D1, DCTN6, DFFA, DGKE, DPY19L4, DUSP18, ELP2, ERVMER34-1, ESF1, ESYT2, F2RL1, FAM217B,
FIG4, GATAD1, GBP6, GK5, GMEB1, GP2, GPR45, GSR, HS3ST1, HSD17B12, HYCC2, IBA57, IL2RA, IYD, KDELR1, LILRA2, LRAT, LRCH3, LRRC2, MAPK14, MCM8, METTL27, MKLN1, MRI1, MRNIP,
MTAP, MTO1, MYH11, NAA50, NFX1, NIFK, OLA1, PDP2, PIWIL1, PLAAT3, PLEKHS1, PLXDC2, POLR2D, PRR23A, PSMD1, PTCD3, RBBP4, RBM23, RGS9BP, RNF170, RPS6KA5, SBNO1, SF3A1, SLC16A1, SLC1A5,
SLC35E2B, SLC35E3, SMTNL2, SNAP29, TAS2R5, TASL, TCEANC2, TEP1, TIPRL, TMCO1, TMEM132B, TRUB2, TSHZ2, UBE2G2, UBE2V2, UNC13A, WDR17, XIAP, YIPF4, ZNF829

Weak evidence from HITS-CLIP, PMID 24906430 (1):
SNX22

Weak evidence from HITS-CLIP, PMID 27418678 (22):
AKAP5, ATP5PB, BTBD19, CERS4, CRPPA, EXOC3-AS1, LSM10, MAGT1, METTL2B, NFKBIB, NUP62, NXPE3, PRKAR2A, PTPN2, SCIN, SLC38A7, SMAGP, TKFC, WDR82, WEE1, ZNF446, ZNF708

Weak evidence from PAR-CLIP, HITS-CLIP, PMID 21572407 (1):
QNG1

Weak evidence from PAR-CLIP, PMID 21572407 (7):
- AP1S1 (adaptor related protein complex 1 subunit sigma 1)
- CSNK1G3 (casein kinase 1 gamma 3)
- KIAA1549 (KIAA1549)
- PPIC (peptidylprolyl isomerase C)
- RNF20 (ring finger protein 20)
- TRAF1 (TNF receptor associated factor 1)
- ZNF71 (zinc finger protein 71)

Weak evidence from PAR-CLIP, PMID 22012620 (17):
- COMMD6 (COMM domain containing 6)
- HSPA4L (heat shock protein family A (Hsp70) member 4 like)
- CD1D (CD1d molecule)
- ZNF546 (zinc finger protein 546)
- PRKD2 (protein kinase D2)
- RRAGD (Ras related GTP binding D)
- SLC25A16 (solute carrier family 25 member 16)
- CHRNB1 (cholinergic receptor nicotinic beta 1 subunit)
- TP53INP1 (tumor protein p53 inducible nuclear protein 1)
- PSD3 (pleckstrin and Sec7 domain containing 3)
- ADCY7 (adenylate cyclase 7)
- CELF1 (CUGBP Elav-like family member 1)
- YWHAB (tyrosine 3-monooxygenase/tryptophan 5-monooxygenase activation protein beta)
- PRORP (protein only RNase P catalytic subunit)
- SEC14L5 (SEC14 like lipid binding 5)
- SLC4A1 (solute carrier family 4 member 1 (Diego blood group))
- TIMM29 (translocase of inner mitochondrial membrane 29)

Weak evidence from PAR-CLIP, PMID 22100165 (3):
AZIN1, CCND2, TRPV2

Weak evidence from PAR-CLIP, PMID 22291592 (1):
TRIM56

Weak evidence from PAR-CLIP, PMID 23446348 (5):
MCAM, FBXO27, LAYN, MAVS, RAB3B

Weak evidence from PAR-CLIP, PMID 23592263 (7):
VMP1, OSBPL10, NUCB1, RPUSD2, IFRD1, CHAC1, PIGO

Weak evidence from PAR-CLIP, PMID 23708386 (1):
SMAD2

Weak evidence from PAR-CLIP, PMID 24398324 (6):
NFATC2IP AP3B2 PGAM5 UTP4 PCSK9 ZNF485

Weak evidence from PAR-CLIP, PMID 26701625 (1):
TNFRSF10A

Weak evidence from PAR-CLIP, PMID 27292025 (23):
ALOX5AP, AS3MT, CCDC170, CISD2, COQ7, DNAJB4, EMC3, GALNT6, GPR161, GRSF1, MOGAT3, NUDT3, ORAI2, PRPF38A, PUS10, RPL10A, SACK1F, SEC14L4, SIGLEC6, SLC49A4, UROS, ZNF154, ZNF713

microRNA: hsa-miR-6501-5p
